Organism: Arabidopsis thaliana
Assembly: Heterotetramer

Components:
- myo-inositol hexakisphosphate (CHEBI:17401), 1 copy
- zinc(2+) (CHEBI:29105), 3 copies
- SKP1A (SKP1-like protein 1A, UniProt Q39255), 1 copy
- TIR1 (Protein TRANSPORT INHIBITOR RESPONSE 1, UniProt Q570C0), 1 copy
- RBX1A (RING-box protein 1a, UniProt Q940X7), 1 copy
- CUL2 (Cullin-2, UniProt Q9SRZ0), 1 copy

Ligands: indole-3-acetic acid (IAA) (CHEBI:16411)
EC: 2.3.2.27
PDB structures: 2p1m, 2p1p, 3c6n, 3c6o, 3c6p
Evidence: biological system reconstruction evidence based on inference from background scientific knowledge used in manual assertion (ECO:0005547)
References: PMID 17410169, PMID 21554755

Complex: SCF(TIR1) ubiquitin ligase complex, variant CUL2-RBX1A-SKP1A
Complex Portal accession: CPX-1557
Also called: CRL1 complex; Cullin-RING Ligase 1 complex; Cullin-RING ubiquitin Ligase 1 complex; Cullin-Really Interesting New Gene E3 Ligase 1; Cullin-RING E3 ubiquitin ligase 1; SCF-TIR1 ubiquitin-ligase complex

SCF-TIR1 is a member of the SCF (Skp1-Cullin-F-box) E3 ubiquitin ligase family, which catalyse the last step of ubiquitination cascade, promoting transfer of ubiquitin from an E2 enzyme to form a covalent bond with a substrate lysine. It perceives auxin signal and degrades Aux/IAA transcription repressors.

Properties: CUL2 is elongated and functions as a scaffold in the complex. SKP1A binds to the N-terminal region of CUL2 and acts as an adapter recruiting the F-box protein TIR1 which binds to indole-3-acetic acid (IAA) and the substrate, Aux/IAA transcription repressors. RBX1A binds to the C-terminal cullin-homology domain of CUL2 and recruits E2 enzyme. The leucine-rich repeat domain of TIR1 contains an inositol hexakisphosphate co-factor and recognizes auxin and the Aux/IAA polypeptide substrate through a single surface pocket. Anchored to the base of the TIR1 pocket, auxin binds to a partially promiscuous site. Docked on top of auxin, the Aux/IAA substrate peptide occupies the rest of the TIR1 pocket and completely encloses the hormone-binding site. By filling in a hydrophobic cavity at the protein interface, auxin enhances the TIR1-substrate interactions by acting as a molecular glue.

Gene Ontology: response to auxin (GO:0009733); SCF ubiquitin ligase complex (GO:0019005); auxin-activated signaling pathway (GO:0009734)